Pentose phosphate pathway in Bartonella henselae (strain ATCC 49882 / DSM 28221 / CCUG 30454 / Houston 1) (Rochalimaea henselae)

Class: Carbohydrate degradation

Sub-pathway: D-ribose 5-phosphate from D-ribulose 5-phosphate (non-oxidative stage)
Step 1 of 1: Ribose-5-phosphate isomerase A, gene rpiA (BH06410), UniProt Q6G3V6, EC 5.3.1.6
  aldehydo-D-ribose 5-phosphate = D-ribulose 5-phosphate [RHEA:14657]
  Function: Catalyzes the reversible conversion of ribose-5-phosphate to ribulose 5-phosphate.
  Evidence for the pathway: by sequence model

Sub-pathway: D-glyceraldehyde 3-phosphate and beta-D-fructose 6-phosphate from D-ribose 5-phosphate and D-xylulose 5-phosphate (non-oxidative stage)
Step 2 of 3: Transaldolase, gene tal (BH15370), UniProt Q6G1W4, EC 2.2.1.2
  D-sedoheptulose 7-phosphate + D-glyceraldehyde 3-phosphate = D-erythrose 4-phosphate + beta-D-fructose 6-phosphate [RHEA:17053]
  Location: Cytoplasm
  Evidence for the pathway: by sequence model
